Ubiquinone biosynthesis in Bradyrhizobium diazoefficiens (strain JCM 10833 / BCRC 13528 / IAM 13628 / NBRC 14792 / USDA 110)

Class: Cofactor biosynthesis

Member: Ubiquinone/menaquinone biosynthesis C-methyltransferase UbiE, gene ubiE (bll0761), UniProt Q89WD0, EC 2.1.1.163, 2.1.1.201
  a 2-demethylmenaquinol + S-adenosyl-L-methionine = a menaquinol + S-adenosyl-L-homocysteine + H(+) [RHEA:42640]
  a 2-methoxy-6-(all-trans-polyprenyl)benzene-1,4-diol + S-adenosyl-L-methionine = a 5-methoxy-2-methyl-3-(all-trans-polyprenyl)benzene-1,4-diol + S-adenosyl-L-homocysteine + H(+) [RHEA:28286]
  Evidence for the pathway: by sequence model
Member: Ubiquinone biosynthesis O-methyltransferase, gene ubiG (bll0214), UniProt Q89XU2, EC 2.1.1.222, 2.1.1.64
  a 3-demethylubiquinol + S-adenosyl-L-methionine = a ubiquinol + S-adenosyl-L-homocysteine + H(+) [RHEA:44380]
  a 3-(all-trans-polyprenyl)benzene-1,2-diol + S-adenosyl-L-methionine = a 2-methoxy-6-(all-trans-polyprenyl)phenol + S-adenosyl-L-homocysteine + H(+) [RHEA:31411]
  Evidence for the pathway: by sequence model
